Hdac4: innate immunity interactions
Curated in InnateDB. Organism: Mus musculus.

- Hdac4 physically associates with Alpl promoter (physical association; Alpl DNA). chromatin immunoprecipitation assay, fibroblast, embryonic fibroblast cell line, PMID 22270475